Reaction: acetate (MNXM26) + chitosan (MNXM732458) = chitin (MNXM727700) + H2O (WATER)
Mass and charge balanced.

The same reaction in each source database:
- MetaCyc: chitin + H2O => chitosan + acetate

Names: chitin deacetylase
EC numbers: 3.5.1.41 (chitin deacetylase)
Source identifiers: MetaCyc CHITIN-DEACETYLASE-RXN
MetaNetX MNXR192821
